PCNA-AS1 (Homo sapiens): relations recorded in Comparative Toxicogenomics Database

PCNA-AS1 is affected by cisplatin [PMID 27392435, 27594783].